# Ephrin type-B receptor 2 (gene EPHB2, UniProt P29323, HMDBP01537, locus 1p36.1-p35); also called DRT, EK5, EPH-like kinase 5, ERK, Renal carcinoma antigen NY-REN-47, Tyrosine-protein kinase TYRO5, Tyrosine-protein kinase receptor EPH-3, hEK5

Organism: Homo sapiens
Type: enzyme
EC: 2.7.10.1
Location: Membrane; Single-pass type I membrane protein
General function: Involved in ephrin receptor activity
Specific function: Receptor for members of the ephrin-B family. Acts as a tumor suppressor
Domains: SAM_1 (PF00536), Pkinase_Tyr (PF07714), Ephrin_lbd (PF01404), fn3 (PF00041), GCC2_GCC3 (PF07699)

## Associated metabolites
Adenosine triphosphate; ADP

## Gene Ontology
Component: integral to membrane; intrinsic to membrane; membrane part; integral to plasma membrane; membrane; cell part
Function: protein tyrosine kinase activity; transmembrane receptor protein tyrosine kinase activity; ephrin receptor activity; protein kinase activity; binding; catalytic activity; transferase activity; transferase activity, transferring phosphorus-containing groups; kinase activity; nucleoside binding; purine nucleoside binding; adenyl nucleotide binding; adenyl ribonucleotide binding; atp binding; protein binding
Process: cell surface receptor linked signaling pathway; metabolic process; enzyme linked receptor protein signaling pathway; phosphorylation; protein amino acid phosphorylation; phosphate metabolic process; signaling pathway; signaling; cellular metabolic process; transmembrane receptor protein tyrosine kinase signaling pathway; phosphorus metabolic process

## References
PMID 16710414, PMID 18691976, PMID 19369195, PMID 10508479, PMID 15951569, PMID 19534553, PMID 17389395, PMID 17344846, PMID 17192257, PMID 7898931, PMID 1648701, PMID 8033077, PMID 8589679, PMID 9696046, PMID 7601466, PMID 7688222, PMID 9933164, PMID 15300251, PMID 16155194